Causal activity model. Organism: Danio rerio.

1. activity of smyd3 [mutant phenotype: PMID 36273580]
   is causally upstream of or within response to hypoxia [mutant phenotype: PMID 36273580]

Gene products: smyd3

Model: response to hypoxia enabled by smyd3 Drer